Pathway figure: Desmodesmus pannonicus Water Extract Inhibits Melanin Synthesis and Promotes Wound Healing
Paper: Desmodesmus pannonicus Water Extract Inhibits Melanin Synthesis and Promotes Wound Healing. Kazuomi Sato, et al. Life (Basel). 2024 Dec;14(12). PMC11677664, F9
Text mining of the figure suggests these Homo sapiens genes: STAMBP, MITF, MC1R, DCT, PRSS1, RANBP2, TRP-AGG2-5, TRPC1, TYRP1

Caption: Schematic representation of the melanin synthesis pathway
